papla-GEM: Glycerolipid metabolism
Organism: Papiliotrema laurentii
15 reactions and 25 genes.

- 2-methylbutanal + H+ + NADPH => 2-methylbutanol + NADP(+) in the cytoplasm. aldehyde dehydrogenase (2-methylbutanol, NADP) (EC 1.1.1.-, 1.1.1.2), encoded by PAPLA_00744 or PAPLA_01202 or PAPLA_01225 or PAPLA_02343 or PAPLA_02850 or PAPLA_03365 or PAPLA_03428 or PAPLA_03526 or PAPLA_03552 or PAPLA_04010 or PAPLA_04694 or PAPLA_04731 or PAPLA_06040. MetaNetX MNXR95717.
- acetaldehyde + H2O + NADP(+) => acetate + 2 H+ + NADPH in the cytoplasm. aldehyde dehydrogenase (acetaldehyde, NADP) (EC 1.2.1.4), encoded by PAPLA_01760 or PAPLA_02435 or PAPLA_03515 or PAPLA_04152 or PAPLA_04722 or PAPLA_05667. Rhea 25298; KEGG R00711; MetaNetX MNXR95750.
- H2O + indol-3-ylacetaldehyde + NADP(+) => 2 H+ + indole-3-acetate + NADPH in the cytoplasm. aldehyde dehydrogenase (indole-3-acetaldehyde, NADP) (EC 1.2.1.4), encoded by PAPLA_01760 or PAPLA_02435 or PAPLA_03515 or PAPLA_04152 or PAPLA_04722 or PAPLA_05667. MetaNetX MNXR95746.
- glycerol + NADP(+) => glycerone + H+ + NADPH in the cytoplasm. glycerol dehydrogenase (NADP-dependent) (EC 1.1.1.156), encoded by PAPLA_01202 or PAPLA_01940 or PAPLA_02343 or PAPLA_03365 or PAPLA_03526 or PAPLA_03552 or PAPLA_04010 or PAPLA_04694 or PAPLA_04731 or PAPLA_04814 or PAPLA_06040. Rhea 12753; KEGG R01039; MetaNetX MNXR100327.
- ATP + glycerone => ADP + dihydroxyacetone phosphate + H+ in the cytoplasm. dihydroxyacetone kinase (EC 2.7.1.28, 2.7.1.29), encoded by PAPLA_04441. Rhea 15773; KEGG R01011; MetaNetX MNXR97361.
- H+ + NADPH + phenylacetaldehyde => 2-phenylethanol + NADP(+) in the cytoplasm. aldehyde dehydrogenase (2-phenylethanol, NADP) (EC 1.1.1.2), encoded by PAPLA_00744 or PAPLA_01225 or PAPLA_02850 or PAPLA_03428. MetaNetX MNXR95723.
- acetaldehyde + H2O + NAD => acetate + 2 H+ + NADH in the mitochondrion. aldehyde dehydrogenase (acetylaldehyde, NAD) (EC 1.2.1.5), encoded by PAPLA_00036 or PAPLA_01760 or PAPLA_02435 or PAPLA_03515 or PAPLA_04152 or PAPLA_04722 or PAPLA_05667. Rhea 25294; KEGG R00710; MetaNetX MNXR95749.
- acetaldehyde + H2O + NADP(+) => acetate + 2 H+ + NADPH in the mitochondrion. aldehyde dehydrogenase (acetylaldehyde, NADP) (EC 1.2.1.5), encoded by PAPLA_00036 or PAPLA_01760 or PAPLA_02435 or PAPLA_03515 or PAPLA_04152 or PAPLA_04722 or PAPLA_05667. Rhea 25298; KEGG R00711; MetaNetX MNXR95750.
- H2O + indol-3-ylacetaldehyde + NAD => 2 H+ + indole-3-acetate + NADH in the mitochondrion. aldehyde dehydrogenase (indole-3-acetaldehyde, NAD) (EC 1.2.1.5), encoded by PAPLA_00036 or PAPLA_01760 or PAPLA_02435 or PAPLA_03515 or PAPLA_04152 or PAPLA_04722 or PAPLA_05667. Rhea 30867; KEGG R02678; MetaNetX MNXR95744.
- H2O + indol-3-ylacetaldehyde + NADP(+) => 2 H+ + indole-3-acetate + NADPH in the mitochondrion. aldehyde dehydrogenase (indole-3-acetaldehyde, NADP) (EC 1.2.1.5), encoded by PAPLA_00036 or PAPLA_01760 or PAPLA_02435 or PAPLA_03515 or PAPLA_04152 or PAPLA_04722 or PAPLA_05667. MetaNetX MNXR95746.
- 3-methylbutanal + H+ + NADPH => isoamylol + NADP(+) in the cytoplasm. aldehyde dehydrogenase (isoamyl alcohol, NADP) (EC 1.1.1.2), encoded by PAPLA_00744 or PAPLA_01225 or PAPLA_02850 or PAPLA_03428. Rhea 18525; KEGG R05686; MetaNetX MNXR138039.
- H+ + isobutyraldehyde + NADPH => isobutanol + NADP(+) in the cytoplasm. aldehyde dehydrogenase (isobutyl alcohol, NADP) (EC 1.1.1.2), encoded by PAPLA_00744 or PAPLA_01225 or PAPLA_02850 or PAPLA_03428. MetaNetX MNXR95719.
- 4-aminobutanal + H2O + NAD => gamma-aminobutyrate + 2 H+ + NADH in the mitochondrion. Aminobutyraldehyde dehydrogenase (EC 1.2.1.5), encoded by PAPLA_00036 or PAPLA_01760 or PAPLA_02435 or PAPLA_03515 or PAPLA_04152 or PAPLA_04722 or PAPLA_05667. Rhea 19105; KEGG R02549; MetaNetX MNXR95191.
- ATP + glycerol => ADP + glycerol 3-phosphate + H+ in the cytoplasm. glycerol kinase (EC 2.7.1.30), encoded by PAPLA_03251. Rhea 21644; KEGG R00847; MetaNetX MNXR100348.
- glycerol 3-phosphate + H2O => glycerol + phosphate in the cytoplasm. glycerol-3-phosphatase (EC 3.1.3.21), encoded by PAPLA_03190. KEGG R00841; MetaNetX MNXR99894.

Genes: PAPLA_00744, PAPLA_01202, PAPLA_01225, PAPLA_02343, PAPLA_02850, PAPLA_03365, PAPLA_03428, PAPLA_03526, PAPLA_03552, PAPLA_04010, PAPLA_04694, PAPLA_04731, PAPLA_06040, PAPLA_01760, PAPLA_02435, PAPLA_03515, PAPLA_04152, PAPLA_04722, PAPLA_05667, PAPLA_00036, PAPLA_04441, PAPLA_01940, PAPLA_04814, PAPLA_03251, PAPLA_03190